Automatic matches of the figure's words to Homo sapiens gene names (unchecked): CASR, CXADR, PRKAR1A, SPG7, NR1I3, TRIM13, CXADRP1, ACTA1, ACTA2, ACTB, ACTC1, ACTG1, ACTG2, DYNC1H1, DYNC1I1, DYNC1I2, DYNC1LI1, DYNC1LI2, DYNLL1, DYNLL2, DYNLRB1, DYNLRB2, DYNLT1, DYNLT3, DYNC2H1, DYNC2LI1, DYNLT2B, DYNC2I1, DYNC2I2, DNAI7, DNAH1, DNAH10, DNAH12, DNAH14, DNAH2, DNAH3, DNAH6, DNAH7, DNAI3, DNAI4, DNAH11, DNAH17, DNAH5, DNAH8, DNAH9, DNAI1, DNAI2, DNAL1, DNAL4, DYNLT2, NPC1

Caption: Timeline of the Ad5 binding, entry, and trafficking pathway. Initial attachment is mediated through the fiber-CAR interaction. Subsequent binding of the penton base RGD motifs to integrins results in signaling cascades and endocytic uptake. Endosomal acidification is sensed by the incoming virion, resulting in fiber release, vertex disassembly, exposure of protein VI, and lysis of the endosomal membrane. Cytoplasmic virions can then interact with dynein for transport along microtubules to the microtubule organizing center (MTOC). Cellular export factor CRM1 then mediates transfer to the nuclear pore complex (NPC) where the virion binds, disassembles, and releases its genome into the host cell nucleus.
Paper: Current Advances and Future Challenges in Adenoviral Vector Biology and Targeting. Samuel K. Campos, et al. Curr Gene Ther. ;7(3):189-204. PMC2244792, F2
Pathway figure: Timeline of the Ad5 binding, entry, and trafficking pathway
